Reaction: nicotine:acceptor 6-oxidoreductase (hydroxylating)
KEGG reaction R02860

Equation
Nicotine + Acceptor + H2O <=> (S)-6-Hydroxynicotine + Reduced acceptor

Compounds
  H2O (C00001, H2O)
  Acceptor (C00028)
  Reduced acceptor (C00030)
  Nicotine (C00745, C10H14N2)
  (S)-6-Hydroxynicotine (C01056, C10H14N2O)

Pathways
  Nicotinate and nicotinamide metabolism (map00760)
  Metabolic pathways (map01100)
  Microbial metabolism in diverse environments (map01120)

Modules
  Nicotine degradation, pyridine pathway, nicotine => 2,6-dihydroxypyridine/succinate semialdehyde (M00810)

Enzymes
  nicotine 6-hydroxylase (EC 1.5.99.4)

Orthologs
  nicotine dehydrogenase subunit A (ndhA, K19818)
  nicotine dehydrogenase subunit B (ndhB, K19819)
  nicotine dehydrogenase subunit C (ndhC, K19820)

Cross-references
  RHEA: 14772
